Leu_leader regulon
Vibrio shilonii AK1, RegPrecise 3

Biological process: Branched-chain amino acid biosynthesis
Regulator family: RF00512
Regulog: Leu_leader - Vibrionales
Regulator type: RNA regulatory element
Size: 4 genes in 1 operons
Method: comparative genomics reconstruction; positions are relative to the first gene's start codon

Regulated operons:
Operon leuA-leuB-leuC-leuD
  Element: CATAACAGTGTCATT... at -185 (score 39.5)
  leuA (VSAK1_07754): 2-isopropylmalate synthase (EC 2.3.3.13)
  leuB (VSAK1_07749): 3-isopropylmalate dehydrogenase (EC 1.1.1.85)
  leuC (VSAK1_07744): 3-isopropylmalate dehydratase large subunit (EC 4.2.1.33)
  leuD (VSAK1_07739): 3-isopropylmalate dehydratase small subunit (EC 4.2.1.33)
